Candidate Homo sapiens genes, from OCR of the figure and alias matching: CD40, OTUD7B, TRAF3, TRAF2, ZFP91, RELB

Caption: The non-canonical NFκB signalling pathway and the role of ubiquitination. In the absence of ligand (left), the TRAF2/TRAF3/cIAP complex facilitates the proteasomal degradation of NIK. This results in the sequestration of RelB in the cytoplasm by p100, the precursor of the NFκB protein pFollowing ligand: receptor engagement, TRAF3 is recruited to the receptor and is degraded by the combined functions of TRAF2 and cIAP1/The loss of TRAF3 allows the accumulation of NIK, leading to the phosphorylation and activation of IKKα. IKKα then facilitates the partial degradation of p100, allowing the activated p52/RelA heterodimer to translocate into the nucleus. The other proteins and ubiquitin linkages depicted in the figure are discussed in the text. For simplification, E2 ligases are not shown in the figure. Dark blue, core NFκB pathway components; Purple, E3 ligases; Red, Deubiquitinases.
Paper: Regulation of NFκB Signalling by Ubiquitination: A Potential Therapeutic Target in Head and Neck Squamous Cell Carcinoma?. Ethan L. Morgan, et al. Cancers (Basel). 2020 Oct;12(10):2877. PMC7601648, F2
Pathway figure: Non-canonical NFKB signalling pathway and the role of ubiquitination
